von Willebrand factor C and EGF domain-containing protein
KEGG ortholog K24519
Symbol: VWCE

## Functional classification
  KEGG Orthology (KO) > Brite Hierarchies > Protein families: signaling and cellular processes > Domain-containing proteins not elsewhere classified
  Domain-containing proteins not elsewhere classified > Von Willebrand domain-containing proteins > VWC domain-containing proteins

## Genes in model organisms
  Homo sapiens (human): VWCE
  Mus musculus (house mouse): Vwce
  Rattus norvegicus (rat): Vwce

## References
  Lian Z et al. Enhanced cell survival of Hep3B cells by the hepatitis B x antigen effector, URG11, is associated with upregulation of beta-catenin. Hepatology 43:415-24 (2006) doi:10.1002/hep.21053
